A KEGG ortholog group

## Diseases
  Cataract (H01202)

## Functional classification
  KEGG Orthology (KO) > Brite Hierarchies > Protein families: signaling and cellular processes > Transporters
  Transporters > Other transporters > Pores ion channels

Name of this ortholog: gap junction alpha-8 protein
KEGG ortholog K07617
Symbol: GJA8, CX50

## Genes in model organisms
  Homo sapiens (human): GJA8
  Mus musculus (house mouse): Gja8
  Rattus norvegicus (rat): Gja8
  Danio rerio (zebrafish): gja8b, gja8a

## Cross-references
  GO: 0005243
  TC: 1.A.24.1.5

## References
  Church RL et al. The human lens intrinsic membrane protein MP70 (Cx50) gene: clonal analysis and chromosome mapping. Curr Eye Res 14:215-21 (1995) PMID:7796604
